Enzyme: Transferred to 4.6.1.18
EC 3.1.27.5
Class: Hydrolases > Acting on ester bonds > Endoribonucleases producing 3'-phosphomonoesters

## Comment
  Transferred entry: pancreatic ribonuclease. Now EC 4.6.1.18, pancreatic ribonuclease. This reaction is now known to involve an internal-transfer (lyase) process to produce the cyclic derivative, followed by a reversal of that step with water in the "hydrolytic step"

## History
  EC 3.1.27.5 created 1972 as EC 3.1.4.22, transferred 1978 to EC 3.1.27.5, modified 1981, deleted 2018
